Causal activity model. Organism: Homo sapiens.

1. ubiquitin ligase complex scaffold activity, enabled by CUL1 [direct assay: PMID 39880951]
   input: FBXO31 [PMID 39880951]; RBX1 [PMID 39880951]
   part of: proteasome-mediated ubiquitin-dependent protein catabolic process (part of cellular response to oxidative stress) [PMID 39880951]
   directly positively regulates (+) step 4 (FBXO31 ubiquitin-like ligase-substrate adaptor activity) [direct assay: PMID 39880951]

2. peptidylglycine monooxygenase activity, enabled by PAM [direct assay: PMID 2357221]
   part of: peptide amidation (part of cellular response to oxidative stress) [PMID 12699694, PMID 2357221]
   provides input for step 3 (PAM peptidylamidoglycolate lyase activity) [direct assay: PMID 2357221]

3. peptidylamidoglycolate lyase activity, enabled by PAM [direct assay: PMID 12699694]
   part of: peptide amidation (part of cellular response to oxidative stress) [PMID 12699694, PMID 2357221]
   provides input for step 4 (FBXO31 ubiquitin-like ligase-substrate adaptor activity) [curator inference: PMID 39880951]

4. ubiquitin-like ligase-substrate adaptor activity, enabled by FBXO31 [direct assay: PMID 39880951]
   part of: proteasome-mediated ubiquitin-dependent protein catabolic process (part of cellular response to oxidative stress) [PMID 39880951]
   provides input for step 5 (RBX1 ubiquitin protein ligase activity) [direct assay: PMID 39880951]

5. ubiquitin protein ligase activity, enabled by RBX1 [direct assay: PMID 39880951]
   part of: proteasome-mediated ubiquitin-dependent protein catabolic process (part of cellular response to oxidative stress) [PMID 39880951]

Gene products: CUL1, FBXO31, PAM, RBX1

Model: The SCF(FBXO31) complex mediates ubiquitination of proteins amidated in response to oxidative stress (Human).